Halothane
Bos taurus, Comparative Toxicogenomics Database, MeSH D006221

Effects on cell and tissue processes:
- Halothane results in increased calcium-mediated signaling, in Pulmonary Artery (PMID 8627549)
- cyclopiazonic acid inhibits the reaction [Halothane results in increased vasoconstriction], in Pulmonary Artery (PMID 8627549)
- Halothane results in increased vasoconstriction, in Pulmonary Artery (PMID 8627549)
- Ryanodine inhibits the reaction [Halothane results in increased vasoconstriction], in Pulmonary Artery (PMID 8627549)
